Pathway figure: PI3K/AKT/mTOR pathway activation leads to cell growth, increased protein synthesis, inhibited apoptosis, cell cycle progression and proliferation
Paper: Radiosensitising Cancer Using Phosphatidylinositol-3-Kinase (PI3K), Protein Kinase B (AKT) or Mammalian Target of Rapamycin (mTOR) Inhibitors. Kasun Wanigasooriya, et al. Cancers (Basel). 2020 May;12(5):1278. PMC7281073, F1
Text mining of the figure suggests these Homo sapiens genes: EGFR, PTEN, XIAP, BAD, MDM2, CCND1, FANCD2, BAX

Caption: The PI3K/AKT/mTOR pathway activation leads to cell growth, increased protein synthesis, inhibited apoptosis, cell cycle progression and proliferation. For a more detailed description of the pathway components see in the supplementary materials section. Regulatory proteins: Phosphatidylinositol-3-kinase (PI3K)—class IA (α, β, δ) or class IB (γ), Phosphatidylinositol-4,5-bisphosphate (PIP2), Phosphatidylinositol-3,4,5-bisphosphate (PIP3), 3-phosphoinositide-dependent protein (PDK1), Tuberous sclerosis proteins 1 and 2 (TSC-1/2), RAS homolog enriched in brain (Rheb), Growth factor receptor bound protein 10 (GRB10), Insulin receptor substrate 1 (IRS 1), Phosphatase and tensin homolog (PTEN), Protein kinase B (AKT), Receptor tyrosine kinase (RTK), G-protein coupled receptor (GPRCR), Epidermal growth factor receptor (EGFR). Proteins involved in cell growth and protein synthesis: Mammalian target of rapamycin (mTOR), S6 kinase beta-1 (S6K1), Eukaryotic translation initiation factor 4E (eIF4E)-binding protein 1 (4E-BP1), Programmed cell death protein 4 (PDCD4), Ribosomal protein S6 (rpS6). Proteins involved in promoting cell survival and inhibiting apoptosis: The IκB kinase alpha (IKKα), IκB kinase beta (IKKβ), nuclear factor kappa-light-chain-enhancer of activated B cells (NF-kB), X-linked inhibitor of apoptosis protein (XIAP), BCL2 associated agonist of cell death (BAD), Cytochrome C (Cyt-C), Yes-associated protein 1 (YAP), p73, Forkhead box proteins (FOX), B-cell lymphoma 2 protein (BCL-2), BCL-2-like protein 11 (Bim), BCL-2-associated X protein (BAX), Mouse double minute 2 homolog (MDM2), DNA-dependent protein kinase (DNA-PK), Ku-80, Ku-70 Ribonucleotide reductase (RNR), Deoxynucleoside triphosphate (dNTP), Survivin, Caspase cascade proteins. Proteins involved in cell cycle progression and proliferation: Cyclin dependent kinase 1 (Cyclin D1), Glycogen synthase kinase 3 (GSK3), p27, Cyclin dependent kinases (CDKs).
